Pathway: S-adenosyl-L-methionine biosynthesis
Organism: Psychrobacter arcticus (strain DSM 17307 / VKM B-2377 / 273-4)

Class: Amino-acid biosynthesis

Sub-pathway: S-adenosyl-L-methionine from L-methionine
Step 1 of 1: S-adenosylmethionine synthase, gene metK (Psyc_0828), UniProt Q4FTH7, EC 2.5.1.6
  L-methionine + ATP + H2O = S-adenosyl-L-methionine + phosphate + diphosphate [RHEA:21080]
  Cofactors: Mg(2+), K(+)
  Location: Cytoplasm
  Evidence for the pathway: by sequence model
